A KEGG ortholog group

Reactions catalysed
* Sulfur-carrier protein + ATP <=> Adenylyl-[sulfur-carrier protein] + Diphosphate (R07459)

Pathways
* Thiamine metabolism (map00730)
* Metabolic pathways (map01100)
* Biosynthesis of cofactors (map01240)
* Sulfur relay system (map04122)

Modules
* Thiamine biosynthesis, prokaryotes, AIR (+ DXP/tyrosine) => TMP/TPP (M00127)
* Thiamine biosynthesis, prokaryotes, AIR (+ DXP/glycine) => TMP/TPP (M00895)

Functional classification
* Enzymes > 2. Transferases > 2.7  Transferring phosphorus-containing groups > 2.7.7  Nucleotidyltransferases > 2.7.7.73  this ortholog

The ortholog described above: sulfur carrier protein ThiS adenylyltransferase
KEGG ortholog K03148
Symbol: thiF
EC: 2.7.7.73

Genes in model organisms
* Escherichia coli K-12 MG1655: thiF
* Bacillus subtilis subsp. subtilis 168: thiF

Cross-references
* COG: COG0476

References
* Duda DM et al. Structural analysis of Escherichia coli ThiF. J Mol Biol 349:774-86 (2005) doi:10.1016/j.jmb.2005.04.011
